Hydrogen sulfide biosynthesis in Desulfatibacillum aliphaticivorans

Class: Sulfur metabolism

Sub-pathway: sulfite from sulfate
Step 1 of 3: Sulfate adenylyltransferase, gene sat (Dalk_2445), UniProt B8FB52, EC 2.7.7.4
  sulfate + ATP + H(+) = adenosine 5'-phosphosulfate + diphosphate [RHEA:18133]
  Evidence for the pathway: by sequence model
